Text mining of the figure suggests these Homo sapiens genes: FUT1, PDGFA, HIF1A, MAP2K2, VEGFA, VEGFB, SETD2, PGF, MAPK3, VEGFC, MAP2K1, TIMP1, PDGFB, MAPK1, VEGFD, PDGFC, PDGFD

Caption: HIF-1α regulation through the ERK signaling pathway in liver fibrosis.
Paper: Curcumin Protects against CCl4-Induced Liver Fibrosis in Rats by Inhibiting HIF-1α Through an ERK-Dependent Pathway. Yanling Zhao, et al. Molecules. 2014 Nov;19(11):18767-18780. PMC6270950, Figure 6
Pathway figure: HIF-1A regulation through the ERK signaling pathway in liver fibrosis
